Organism: Homo sapiens

Complexes listed under this subunit:
- [this subunit] x2 [PDB; PDB:7yl7, PDB:5ko0, PDB:8r1s, PDB:8rm8, PDB:9gzx, PDB:9gzp, PDB:7m64, PDB:7yl0]

Subunit: IAPP